Reaction: 5-dehydroavenasterol (MNXM1371933) = Isofucosterol (MNXM737163)
Not balanced or not checked.
Compounds:
- 5-dehydroavenasterol (MNXM1371933; metacycM:CPD-4126), C29H46O, charge 0, SMILES C/C=C(/CC[C@@H](C)[C@H]1CC[C@H]2C3=CC=C4C[C@@H](O)CC[C@]4(C)[C@H]3CC[C@]12C)C(C)C
- Isofucosterol (MNXM737163; seedM:cpd05723)

The same reaction in each source database:
- ModelSEED: 2 H+ + 5-Dehydroavenasterol = Isofucosterol

Names: R07487; 7-dehydrocholesterol reductase
EC numbers: 1.3.1.21 (7-dehydrocholesterol reductase)
Source identifiers: ModelSEED rxn07318
MetaNetX MNXR149943
